Antioside
KEGG compound C08848
Also called: Antiogenin 3-O-alpha-L-rhamnoside

## Properties
* Formula: C29H44O10
* Exact mass: 552.2934
* Mol weight: 552.65

## Classification
* Lipids > ST  Sterol lipids > ST01 Sterols > ST0112 Cardanolides and derivatives
* Phytochemical compounds > Terpenoids > Steroids > Cardanolide
* Glycosides > O-glycosides > Cardiac glycosides

## Cross-references
* CAS: 3981-16-6
* PubChem: 11041
* ChEBI: 28373
* LIPIDMAPS: LMST01120016
* KNApSAcK: C00003602
* J-GLOBAL: J14.428B
